Bimodal pathway of Notch signaling during pancreas development
Notch signaling in pancreatic endocrine cell and diabetes. Wook Kim, et al. Biochem Biophys Res Commun. ;392(3):247-251. PMC4152840, F2

The bimodal pathway of Notch signaling during pancreas development. (a) Lateral inhibition. (b) Suppressive maintenance.

Candidate Homo sapiens genes, from OCR of the figure and alias matching: HES4, NOTCH1, HES2, HES1, NOTCH2, HES6, NOTCH3, EGFL8, NOTCH4, HES7, HES3, FGF10, NEO1, HES5
